The Putative Cobalt Transporter (CbtC) Family (TC 9.B.137)

Transporter Classification Database family. Class 9: Incompletely Characterized Transport Systems; subclass 9.B: Putative transport proteins. 1 transport systems.

9.B.137.1.1  The putative cobalt transporter, CbtC
  Example: CbtC (Q89Q56) [Proteobacteria, CbtC of Bradyrhizobium japonicum]
  Substrates: cobalt(2+)